Glycerophospholipid Metabolism in an organism that the file does not name
Subsystem of OptFlux repository model iBif452, a genome-scale metabolic model of an organism that the file does not name. It holds 56 reactions and 7 genes.

reaction | equation | compartment | EC | gene rule | PMID
1-tetradecanoyl-sn-glycerol 3-phosphate O-acyltransferase (n-C14:0) | Myristoyl-ACP (n-C14:0ACP)_C25H47N2O8PRS + 1-tetradecanoyl-sn-glycerol 3-phosphate_C17H33O7P1 => acyl carrier protein_C11H21N2O7PRS + 1,2-ditetradecanoyl-sn-glycerol 3-phosphate_C31H59O8P1 | cytosol | 2.3.1.51 | BIFADO_02105 | -
CDP-diacylglycerol synthetase (n-C14:0) | H+ + CTP_C9H16N3O14P3 + 1,2-ditetradecanoyl-sn-glycerol 3-phosphate_C31H59O8P1 => Diphosphate_H4O7P2 + CDP-1,2-ditetradecanoylglycerol_C40H71N3O15P2 | cytosol | 2.7.7.41 | BIFADO_01215 | -
Phosphatidylglycerol synthase (n-C14:0) | Glycerol 3-phosphate_C3H9O6P + CDP-1,2-ditetradecanoylglycerol_C40H71N3O15P2 => H+ + CMP_C9H14N3O8P + Phosphatidylglycerophosphate (ditetradecanoyl, n-C14:0)_C34H65O13P2 | cytosol | - | BIFADO_01199 and BIFADO_01204 and BIFADO_02120 | -
1-tetradec-7-enoyl-sn-glycerol 3-phosphate O-acyltransferase (n-C14:1) | cis-tetradec-7-enoyl-[acyl-carrier protein] (n-C14:1)_C25H45N2O8PRS + 1-tetradec-7-enoyl-sn-glycerol 3-phosphate_C17H31O7P1 => acyl carrier protein_C11H21N2O7PRS + 1,2-ditetradec-7-enoyl-sn-glycerol 3-phosphate_C31H55O8P1 | cytosol | 2.3.1.51 | BIFADO_02105 | -
CDP-diacylglycerol synthetase (n-C14:1) | H+ + CTP_C9H16N3O14P3 + 1,2-ditetradec-7-enoyl-sn-glycerol 3-phosphate_C31H55O8P1 => Diphosphate_H4O7P2 + CDP-1,2-ditetradec-7-enoylglycerol_C40H67N3O15P2 | cytosol | 2.7.7.41 | BIFADO_01215 | -
Phosphatidylglycerol synthase (n-C14:1) | Glycerol 3-phosphate_C3H9O6P + CDP-1,2-ditetradec-7-enoylglycerol_C40H67N3O15P2 => H+ + CMP_C9H14N3O8P + Phosphatidylglycerophosphate (ditetradec-7-enoyl, n-C14:1)_C34H61O13P2 | cytosol | - | BIFADO_01199 and BIFADO_01204 and BIFADO_02120 | -
1-hexadecanoyl-sn-glycerol 3-phosphate O-acyltransferase (n-C16:0) | Palmitoyl-ACP (n-C16:0ACP)_C27H51N2O8PRS + 1-hexadecanoyl-sn-glycerol 3-phosphate_C19H37O7P1 => acyl carrier protein_C11H21N2O7PRS + 1,2-dihexadecanoyl-sn-glycerol 3-phosphate_C35H67O8P1 | cytosol | 2.3.1.51 | BIFADO_02105 | -
CDP-diacylglycerol synthetase (n-C16:0) | H+ + CTP_C9H16N3O14P3 + 1,2-dihexadecanoyl-sn-glycerol 3-phosphate_C35H67O8P1 => Diphosphate_H4O7P2 + CDP-1,2-dihexadecanoylglycerol_C44H79N3O15P2 | cytosol | 2.7.7.41 | BIFADO_01215 | -
Phosphatidylglycerol synthase (n-C16:0) | Glycerol 3-phosphate_C3H9O6P + CDP-1,2-dihexadecanoylglycerol_C44H79N3O15P2 => H+ + CMP_C9H14N3O8P + Phosphatidylglycerophosphate (dihexadecanoyl, n-C16:0)_C38H73O13P2 | cytosol | 2.7.8.5 | BIFADO_01199 and BIFADO_01204 and BIFADO_02120 | -
1-hexadec-7-enoyl-sn-glycerol 3-phosphate O-acyltransferase (n-C16:1) | cis-hexadec-9-enoyl-[acyl-carrier protein] (n-C16:1)_C27H49N2O8PRS + 1-hexadec-9-enoyl-sn-glycerol 3-phosphate_C19H35O7P1 => acyl carrier protein_C11H21N2O7PRS + 1,2-dihexadec-9-enoyl-sn-glycerol 3-phosphate_C35H63O8P1 | cytosol | 2.3.1.51 | BIFADO_02105 | -
CDP-diacylglycerol synthetase (n-C16:1) | H+ + CTP_C9H16N3O14P3 + 1,2-dihexadec-9-enoyl-sn-glycerol 3-phosphate_C35H63O8P1 => Diphosphate_H4O7P2 + CDP-1,2-dihexadec-9-enoylglycerol_C44H75N3O15P2 | cytosol | 2.7.7.41 | BIFADO_01215 | -
Phosphatidylglycerol synthase (n-C16:1) | Glycerol 3-phosphate_C3H9O6P + CDP-1,2-dihexadec-9-enoylglycerol_C44H75N3O15P2 => H+ + CMP_C9H14N3O8P + Phosphatidylglycerophosphate (dihexadec-9-enoyl, n-C16:1)_C38H69O13P2 | cytosol | 2.7.8.5 | BIFADO_01199 and BIFADO_01204 and BIFADO_02120 | -
1-octadecanoyl-sn-glycerol 3-phosphate O-acyltransferase (n-C18:0) | Octadecanoyl-ACP (n-C18:0ACP)_C29H55N2O8PRS + 1-octadecanoyl-sn-glycerol 3-phosphate_C21H41O7P1 => acyl carrier protein_C11H21N2O7PRS + 1,2-dioctadecanoyl-sn-glycerol 3-phosphate_C39H75O8P1 | cytosol | 2.3.1.51 | BIFADO_02105 | -
CDP-diacylglycerol synthetase (n-C18:0) | H+ + CTP_C9H16N3O14P3 + 1,2-dioctadecanoyl-sn-glycerol 3-phosphate_C39H75O8P1 => Diphosphate_H4O7P2 + CDP-1,2-dioctadecanoylglycerol_C48H87N3O15P2 | cytosol | 2.7.7.41 | BIFADO_01215 | -
Phosphatidylglycerol synthase (n-C18:0) | Glycerol 3-phosphate_C3H9O6P + CDP-1,2-dioctadecanoylglycerol_C48H87N3O15P2 => H+ + CMP_C9H14N3O8P + Phosphatidylglycerophosphate (dioctadecanoyl, n-C18:0)_C42H81O13P2 | cytosol | 2.7.8.5 | BIFADO_01199 and BIFADO_01204 and BIFADO_02120 | -
1-octadec-7-enoyl-sn-glycerol 3-phosphate O-acyltransferase (n-C18:1) | cis-octadec-11-enoyl-[acyl-carrier protein] (n-C18:1)_C29H53N2O8PRS + 1-octadec-11-enoyl-sn-glycerol 3-phosphate_C21H39O7P1 => acyl carrier protein_C11H21N2O7PRS + 1,2-dioctadec-11-enoyl-sn-glycerol 3-phosphate_C39H71O8P1 | cytosol | 2.3.1.51 | BIFADO_02105 | -
CDP-diacylglycerol synthetase (n-C18:1) | H+ + CTP_C9H16N3O14P3 + 1,2-dioctadec-11-enoyl-sn-glycerol 3-phosphate_C39H71O8P1 => Diphosphate_H4O7P2 + CDP-1,2-dioctadec-11-enoylglycerol_C48H83N3O15P2 | cytosol | 2.7.7.41 | BIFADO_01215 | -
Phosphatidylglycerol synthase (n-C18:1) | Glycerol 3-phosphate_C3H9O6P + CDP-1,2-dioctadec-11-enoylglycerol_C48H83N3O15P2 => H+ + CMP_C9H14N3O8P + Phosphatidylglycerophosphate (dioctadec-11-enoyl, n-C18:1)_C42H77O13P2 | cytosol | 2.7.8.5 | BIFADO_01199 and BIFADO_01204 and BIFADO_02120 | -
CDP-diacylglycerol synthetase (n-C12:0) | H+ + CTP_C9H16N3O14P3 + 1,2-didodecanoyl-sn-glycerol 3-phosphate_C27H51O8P1 => Diphosphate_H4O7P2 + CDP-1,2-didodecanoylglycerol_C36H63N3O15P2 | cytosol | 2.7.7.41 | BIFADO_01215 | -
Phosphatidylglycerol synthase (n-C12:0) | Glycerol 3-phosphate_C3H9O6P + CDP-1,2-didodecanoylglycerol_C36H63N3O15P2 => H+ + CMP_C9H14N3O8P + Phosphatidylglycerophosphate (didodecanoyl, n-C12:0)_C30H57O13P2 | cytosol | 2.7.8.5 | BIFADO_01199 and BIFADO_01204 and BIFADO_02120 | -
Lysophospholipase L2 (2-acylglycerophosphotidate, n-C12:0) | H2O_H2O + 2-dodecanoyl-sn-glycerol 3-phosphate_C15H30O7P1 => 2 H+ + Dodecanoate (n-C12:0)_C12H24O2 + Glycerol 3-phosphate_C3H9O6P | cytosol | 3.1.1.5 | BIFADO_00211 | -
glycerol-3-phosphate dehydrogenase (NADP) | NADP+_C21H28N7O17P3 + Glycerol 3-phosphate_C3H9O6P <=> H+ + Dihydroxyacetone phosphate_C3H7O6P + NADPH_C21H30N7O17P3 | cytosol | 1.1.1.94 | BIFADO_00398 | -
Lysophospholipase L2 (2-acylglycerophosphotidate, n-C14:0) | H2O_H2O + 2-tetradecanoyl-sn-glycerol 3-phosphate_C17H34O7P1 => 2 H+ + tetradecanoate (n-C14:0)_C14H28O2 + Glycerol 3-phosphate_C3H9O6P | cytosol | 3.1.1.5 | BIFADO_00211 | -
Lysophospholipase L2 (2-acylglycerophosphotidate, n-C14:1) | H2O_H2O + 2-tetradec-7-enoyl-sn-glycerol 3-phosphate_C17H32O7P1 => 2 H+ + tetradecenoate (n-C14:1)_C14H25O2 + Glycerol 3-phosphate_C3H9O6P | cytosol | 3.1.1.5 | BIFADO_00211 | -
Lysophospholipase L2 (2-acylglycerophosphotidate, n-C16:0) | H2O_H2O + 2-hexadecanoyl-sn-glycerol 3-phosphate_C19H38O7P1 => 2 H+ + Hexadecanoate (n-C16:0)_C16H32O2 + Glycerol 3-phosphate_C3H9O6P | cytosol | 3.1.1.5 | BIFADO_00211 | -
Lysophospholipase L2 (2-acylglycerophosphotidate, n-C16:1) | H2O_H2O + 2-hexadec-9-enoyl-sn-glycerol 3-phosphate_C19H36O7P1 => 2 H+ + Hexadecenoate (n-C16:1)_C16H29O2 + Glycerol 3-phosphate_C3H9O6P | cytosol | - | BIFADO_00211 | -
Lysophospholipase L2 (2-acylglycerophosphotidate, n-C18:0) | H2O_H2O + 2-octadecanoyl-sn-glycerol 3-phosphate_C21H42O7P1 => 2 H+ + octadecanoate (n-C18:0)_C18H36O2 + Glycerol 3-phosphate_C3H9O6P | cytosol | 3.1.1.5 | BIFADO_00211 | -
Lysophospholipase L2 (2-acylglycerophosphotidate, n-C18:1) | H2O_H2O + 2-octadec-11-enoyl-sn-glycerol 3-phosphate_C21H40O7P1 => 2 H+ + octadecenoate (n-C18:1)_C18H33O2 + Glycerol 3-phosphate_C3H9O6P | cytosol | - | BIFADO_00211 | -
Lysophospholipase L2 (acyltransferase, 2-acyl-glycerophosphoethanolamine, n-C12:0) | 2-Acyl-sn-glycero-3-phosphoethanolamine (n-C12:0)_C17H36NO7P1 + Phosphatidylglycerol (didodecanoyl, n-C12:0)_C30H58O10P1 => acyl phosphatidylglycerol (n-C12:0)_C42H80O11P + sn-Glycero-3-phosphoethanolamine_C5H14NO6P | cytosol | - | BIFADO_00211 | -
Lysophospholipase L2 (acyltransferase, 2-acyl-glycerophosphoethanolamine, n-C14:0) | 2-Acyl-sn-glycero-3-phosphoethanolamine (n-C14:0)_C19H40NO7P1 + Phosphatidylglycerol (ditetradecanoyl, n-C14:0)_C34H66O10P1 => sn-Glycero-3-phosphoethanolamine_C5H14NO6P + acyl phosphatidylglycerol (n-C14:0)_C48H92O11P | cytosol | - | BIFADO_00211 | -
Lysophospholipase L2 (acyltransferase, 2-acyl-glycerophosphoethanolamine, n-C14:1) | 2-Acyl-sn-glycero-3-phosphoethanolamine (n-C14:1)_C19H38NO7P1 + Phosphatidylglycerol (ditetradec-7-enoyl, n-C14:1)_C34H62O10P1 => sn-Glycero-3-phosphoethanolamine_C5H14NO6P + acyl phosphatidylglycerol (n-C14:1)_C48H86O11P | cytosol | - | BIFADO_00211 | -
Lysophospholipase L2 (acyltransferase, 2-acyl-glycerophosphoethanolamine, n-C16:0) | 2-Acyl-sn-glycero-3-phosphoethanolamine (n-C16:0)_C21H44NO7P1 + Phosphatidylglycerol (dihexadecanoyl, n-C16:0)_C38H74O10P1 => sn-Glycero-3-phosphoethanolamine_C5H14NO6P + acyl phosphatidylglycerol (n-C16:0)_C54H104O11P | cytosol | - | BIFADO_00211 | -
Lysophospholipase L2 (acyltransferase, 2-acyl-glycerophosphoethanolamine, n-C16:1) | 2-Acyl-sn-glycero-3-phosphoethanolamine (n-C16:1)_C21H42NO7P1 + Phosphatidylglycerol (dihexadec-9-enoyl, n-C16:1)_C38H70O10P1 => sn-Glycero-3-phosphoethanolamine_C5H14NO6P + acyl phosphatidylglycerol (n-C16:1)_C54H98O11P | cytosol | - | BIFADO_00211 | -
Lysophospholipase L2 (acyltransferase, 2-acyl-glycerophosphoethanolamine, n-C18:0) | 2-Acyl-sn-glycero-3-phosphoethanolamine (n-C18:0)_C23H48NO7P1 + Phosphatidylglycerol (dioctadecanoyl, n-C18:0)_C42H82O10P1 => sn-Glycero-3-phosphoethanolamine_C5H14NO6P + acyl phosphatidylglycerol (n-C18:0)_C60H116O11P | cytosol | - | BIFADO_00211 | -
Lysophospholipase L2 (acyltransferase, 2-acyl-glycerophosphoethanolamine, n-C18:1) | 2-Acyl-sn-glycero-3-phosphoethanolamine (n-C18:1)_C23H46NO7P1 + Phosphatidylglycerol (dioctadec-11-enoyl, n-C18:1)_C42H78O10P1 => sn-Glycero-3-phosphoethanolamine_C5H14NO6P + acyl phosphatidylglycerol (n-C18:1)_C60H110O11P | cytosol | - | BIFADO_00211 | -
Lysophospholipase L2 (acyltransferase, 2-acyl-glycerophosphoglycerol, n-C12:0) | Phosphatidylglycerol (didodecanoyl, n-C12:0)_C30H58O10P1 + 2-Acyl-sn-glycero-3-phosphoglycerol (n-C12:0)_C18H36O9P1 => acyl phosphatidylglycerol (n-C12:0)_C42H80O11P + Glycerophosphoglycerol_C6H15O8P | cytosol | - | BIFADO_00211 | -
Lysophospholipase L2 (acyltransferase, 2-acyl-glycerophosphoglycerol, n-C14:0) | Phosphatidylglycerol (ditetradecanoyl, n-C14:0)_C34H66O10P1 + 2-Acyl-sn-glycero-3-phosphoglycerol (n-C14:0)_C20H40O9P1 => acyl phosphatidylglycerol (n-C14:0)_C48H92O11P + Glycerophosphoglycerol_C6H15O8P | cytosol | - | BIFADO_00211 | -
Lysophospholipase L2 (acyltransferase, 2-acyl-glycerophosphoglycerol, n-C14:1) | Phosphatidylglycerol (ditetradec-7-enoyl, n-C14:1)_C34H62O10P1 + 2-Acyl-sn-glycero-3-phosphoglycerol (n-C14:1)_C20H38O9P1 => acyl phosphatidylglycerol (n-C14:1)_C48H86O11P + Glycerophosphoglycerol_C6H15O8P | cytosol | - | BIFADO_00211 | -
Lysophospholipase L2 (acyltransferase, 2-acyl-glycerophosphoglycerol, n-C16:0) | Phosphatidylglycerol (dihexadecanoyl, n-C16:0)_C38H74O10P1 + 2-Acyl-sn-glycero-3-phosphoglycerol (n-C16:0)_C22H44O9P1 => acyl phosphatidylglycerol (n-C16:0)_C54H104O11P + Glycerophosphoglycerol_C6H15O8P | cytosol | - | BIFADO_00211 | -
Lysophospholipase L2 (acyltransferase, 2-acyl-glycerophosphoglycerol, n-C16:1) | Phosphatidylglycerol (dihexadec-9-enoyl, n-C16:1)_C38H70O10P1 + 2-Acyl-sn-glycero-3-phosphoglycerol (n-C16:1)_C22H42O9P1 => acyl phosphatidylglycerol (n-C16:1)_C54H98O11P + Glycerophosphoglycerol_C6H15O8P | cytosol | - | BIFADO_00211 | -
Lysophospholipase L2 (acyltransferase, 2-acyl-glycerophosphoglycerol, n-C18:0) | Phosphatidylglycerol (dioctadecanoyl, n-C18:0)_C42H82O10P1 + 2-Acyl-sn-glycero-3-phosphoglycerol (n-C18:0)_C24H48O9P1 => acyl phosphatidylglycerol (n-C18:0)_C60H116O11P + Glycerophosphoglycerol_C6H15O8P | cytosol | - | BIFADO_00211 | -
Lysophospholipase L2 (acyltransferase, 2-acyl-glycerophosphoglycerol, n-C18:1) | Phosphatidylglycerol (dioctadec-11-enoyl, n-C18:1)_C42H78O10P1 + 2-Acyl-sn-glycero-3-phosphoglycerol (n-C18:1)_C24H46O9P1 => acyl phosphatidylglycerol (n-C18:1)_C60H110O11P + Glycerophosphoglycerol_C6H15O8P | cytosol | - | BIFADO_00211 | -
Lysophospholipase L2 (2-acylglycerophosphoethanolamine, n-C12:0) | H2O_H2O + 2-Acyl-sn-glycero-3-phosphoethanolamine (n-C12:0)_C17H36NO7P1 => H+ + Dodecanoate (n-C12:0)_C12H24O2 + sn-Glycero-3-phosphoethanolamine_C5H14NO6P | cytosol | - | BIFADO_00211 | -
Lysophospholipase L2 (2-acylglycerophosphoethanolamine, n-C14:0) | H2O_H2O + 2-Acyl-sn-glycero-3-phosphoethanolamine (n-C14:0)_C19H40NO7P1 => H+ + tetradecanoate (n-C14:0)_C14H28O2 + sn-Glycero-3-phosphoethanolamine_C5H14NO6P | cytosol | - | BIFADO_00211 | -
Lysophospholipase L2 (2-acylglycerophosphoethanolamine, n-C14:1) | H2O_H2O + 2-Acyl-sn-glycero-3-phosphoethanolamine (n-C14:1)_C19H38NO7P1 => H+ + tetradecenoate (n-C14:1)_C14H25O2 + sn-Glycero-3-phosphoethanolamine_C5H14NO6P | cytosol | - | BIFADO_00211 | -
Lysophospholipase L2 (2-acylglycerophosphoethanolamine, n-C16:0) | H2O_H2O + 2-Acyl-sn-glycero-3-phosphoethanolamine (n-C16:0)_C21H44NO7P1 => H+ + Hexadecanoate (n-C16:0)_C16H32O2 + sn-Glycero-3-phosphoethanolamine_C5H14NO6P | cytosol | 3.1.1.5 | BIFADO_00211 | -
Lysophospholipase L2 (2-acylglycerophosphoethanolamine, n-C16:1) | H2O_H2O + 2-Acyl-sn-glycero-3-phosphoethanolamine (n-C16:1)_C21H42NO7P1 => H+ + Hexadecenoate (n-C16:1)_C16H29O2 + sn-Glycero-3-phosphoethanolamine_C5H14NO6P | cytosol | - | BIFADO_00211 | -
Lysophospholipase L2 (2-acylglycerophosphoethanolamine, n-C18:0) | H2O_H2O + 2-Acyl-sn-glycero-3-phosphoethanolamine (n-C18:0)_C23H48NO7P1 => H+ + octadecanoate (n-C18:0)_C18H36O2 + sn-Glycero-3-phosphoethanolamine_C5H14NO6P | cytosol | 3.1.1.5 | BIFADO_00211 | -
Lysophospholipase L2 (2-acylglycerophosphoethanolamine, n-C18:1) | H2O_H2O + 2-Acyl-sn-glycero-3-phosphoethanolamine (n-C18:1)_C23H46NO7P1 => H+ + octadecenoate (n-C18:1)_C18H33O2 + sn-Glycero-3-phosphoethanolamine_C5H14NO6P | cytosol | - | BIFADO_00211 | -
Lysophospholipase L2 (2-acylglycerophosphoglycerol, n-C12:0) | H2O_H2O + 2-Acyl-sn-glycero-3-phosphoglycerol (n-C12:0)_C18H36O9P1 => H+ + Dodecanoate (n-C12:0)_C12H24O2 + Glycerophosphoglycerol_C6H15O8P | cytosol | - | BIFADO_00211 | -
Lysophospholipase L2 (2-acylglycerophosphoglycerol, n-C14:0) | H2O_H2O + 2-Acyl-sn-glycero-3-phosphoglycerol (n-C14:0)_C20H40O9P1 => H+ + tetradecanoate (n-C14:0)_C14H28O2 + Glycerophosphoglycerol_C6H15O8P | cytosol | - | BIFADO_00211 | -
Lysophospholipase L2 (2-acylglycerophosphoglycerol, n-C14:1) | H2O_H2O + 2-Acyl-sn-glycero-3-phosphoglycerol (n-C14:1)_C20H38O9P1 => H+ + tetradecenoate (n-C14:1)_C14H25O2 + Glycerophosphoglycerol_C6H15O8P | cytosol | - | BIFADO_00211 | -
Lysophospholipase L2 (2-acylglycerophosphoglycerol, n-C16:0) | H2O_H2O + 2-Acyl-sn-glycero-3-phosphoglycerol (n-C16:0)_C22H44O9P1 => H+ + Hexadecanoate (n-C16:0)_C16H32O2 + Glycerophosphoglycerol_C6H15O8P | cytosol | - | BIFADO_00211 | -
Lysophospholipase L2 (2-acylglycerophosphoglycerol, n-C16:1) | H2O_H2O + 2-Acyl-sn-glycero-3-phosphoglycerol (n-C16:1)_C22H42O9P1 => H+ + Hexadecenoate (n-C16:1)_C16H29O2 + Glycerophosphoglycerol_C6H15O8P | cytosol | - | BIFADO_00211 | -
Lysophospholipase L2 (2-acylglycerophosphoglycerol, n-C18:0) | H2O_H2O + 2-Acyl-sn-glycero-3-phosphoglycerol (n-C18:0)_C24H48O9P1 => H+ + octadecanoate (n-C18:0)_C18H36O2 + Glycerophosphoglycerol_C6H15O8P | cytosol | - | BIFADO_00211 | -
Lysophospholipase L2 (2-acylglycerophosphoglycerol, n-C18:1) | H2O_H2O + 2-Acyl-sn-glycero-3-phosphoglycerol (n-C18:1)_C24H46O9P1 => H+ + octadecenoate (n-C18:1)_C18H33O2 + Glycerophosphoglycerol_C6H15O8P | cytosol | - | BIFADO_00211 | -

Genes: BIFADO_00398, BIFADO_02105, BIFADO_01215, BIFADO_01199, BIFADO_01204, BIFADO_02120, BIFADO_00211